MNXR122137: methanol-corrinoid protein Co-methyltransferase

Reaction: a [methyl-Co(III) methanol-specific corrinoid protein] (MNXM12253) + H2O (WATER) = a [Co(I) methanol-specific corrinoid protein] (MNXM12292) + H(+) (MNXM1) + methanol (MNXM729799)
Mass and charge balanced.
Compounds:
- a [methyl-Co(III) methanol-specific corrinoid protein] (MNXM12253; metacycM:METHYL-MTAC), C55H82CoN14O9*2, charge 1, SMILES [*]N[C@@H](CC1=CNC=[N+]1[Co-3]123(C)N4C5=C(C)C6=[N+]1C(=CC1=[N+]2C(=C(C)C2=[N+]3[C@@](C)([C@H]4[C@H](CC(N)=O)[C@@]5(C)CCC(=O)NC[C@@H](C)O)[C@@](C)(CC(N)=O)[C@@H]2CCC(N)=O)[C@@](C)(CC(N)=O)[C@@H]1CCC(N)=O)C(C)(C)[C@@H]6CCC(N)=O)C([*])=O
- H2O (WATER; mnx:WATER), H2O, charge 0, SMILES [H]O[H]
- a [Co(I) methanol-specific corrinoid protein] (MNXM12292; metacycM:MTAC), C54H79CoN14O9*2, charge 0, SMILES [*]N[C@@H](CC1=CNC=[N+]1[Co-4]123N4C5=C(C)C6=[N+]1C(=CC1=[N+]2C(=C(C)C2=[N+]3[C@@](C)([C@H]4[C@H](CC(N)=O)[C@@]5(C)CCC(=O)NC[C@@H](C)O)[C@@](C)(CC(N)=O)[C@@H]2CCC(N)=O)[C@@](C)(CC(N)=O)[C@@H]1CCC(N)=O)C(C)(C)[C@@H]6CCC(N)=O)C([*])=O
- H(+) (MNXM1; mnx:PROTON), H, charge 1, SMILES [H+]
- methanol (MNXM729799; chebi:17790), CH4O, charge 0, SMILES [H]OC([H])([H])[H]
EC numbers: 2.1.1.90 (methanol--corrinoid protein Co-methyltransferase)

The same reaction in each source database:
- MetaCyc RXN-8095: methanol + a [Co(I) methanol-specific corrinoid protein] + H+ => a [methyl-Co(III) methanol-specific corrinoid protein] + H2O
- ModelSEED rxn24606 (methanol-corrinoid protein Co-methyltransferase; RXN-8095.c): H+ + Methanol + MTAC = H2O + METHYL-MTAC
